# CHP1
Organism: Homo sapiens

Complexes listed under this subunit:
Sodium/proton exchanger complex, NHE2-CHP1 variant: CHP1 x2, SLC9A2 x2 [ComplexPortal; PMID 34108458, 14755292, 17050540]
Sodium/proton exchanger complex, NHE3-CHP1 variant: SLC9A3 x2, CHP1 x2 [ComplexPortal, PDB; PMID 35613257, 14755292; PDB:7X2U, PDB:7x2u]